Graphical abstract of WASp:RPA alliance in genome stability
WASp modulates RPA function on single-stranded DNA in response to replication stress and DNA damage. Seong-Su Han, et al. Nat Commun. 2022;13:3743. PMC9243104, F7

Shown are the sequential steps in the HR pathway involved in DNA repair or replication reactions, and the effect of WASp deficiency on RPA-coupled mis-regulation of these critical steps/reactions, which ultimately lead to genome instability, spontaneously or insult-induced.

Automatic matches of the figure's words to Homo sapiens gene names (unchecked): ETAA1, WAS, TOPBP1
